DTDP-L-rhamnose biosynthesis in Neisseria gonorrhoeae

Class: Carbohydrate biosynthesis

Member: dTDP-glucose 4,6-dehydratase, gene rfbB, UniProt P37761, EC 4.2.1.46
  dTDP-alpha-D-glucose = dTDP-4-dehydro-6-deoxy-alpha-D-glucose + H2O [RHEA:17221]
  Cofactors: NAD(+)
  Function: Catalyzes the dehydration of dTDP-D-glucose to form dTDP-6-deoxy-D-xylo-4-hexulose via a three-step process involving oxidation, dehydration and reduction.
  Evidence for the pathway: by similarity
Member: dTDP-4-dehydrorhamnose 3,5-epimerase, gene rfbC, UniProt P37763, EC 5.1.3.13
  dTDP-4-dehydro-6-deoxy-alpha-D-glucose = dTDP-4-dehydro-beta-L-rhamnose [RHEA:16969]
  Function: Catalyzes the epimerization of the C3' and C5'positions of dTDP-6-deoxy-D-xylo-4-hexulose, forming dTDP-6-deoxy-L-lyxo-4-hexulose.
  Evidence for the pathway: by similarity
